Organism: Datura stramonium (Jimsonweed) (Common thornapple)

Sub-pathway: putrescine from L-ornithine
Step 1 of 1: Ornithine decarboxylase, UniProt P50134, EC 4.1.1.17
  L-ornithine + H(+) = putrescine + CO2 [RHEA:22964]
  Cofactors: pyridoxal 5'-phosphate
  Regulation: Inhibited by antizyme (AZ) in response to polyamine levels. AZ inhibits the assembly of the functional homodimer by binding to ODC monomers and targeting them for ubiquitin-independent proteolytic destruction by the 26S proteasome.

Pathway: putrescine biosynthesis via L-ornithine pathway (amine and polyamine biosynthesis) in Datura stramonium (Jimsonweed) (Common thornapple).
